Source: MetaCyc pathway diagram

Processes:
1. (-)-medicarpin + NADPH + H+ => (-)-vestitol + NADP+
   catalysed by: pterocarpan reductase
2. SAM + (-)-vestitol => (-)-sativan + H+ + SAH

This is the pathway vestitol and sativan biosynthesis

Identifier: PWY-5729
